ATG7 (Homo sapiens): relations recorded in Comparative Toxicogenomics Database
Gene-to-gene relations here were derived automatically, often by joining two papers through a shared chemical. They need not mean that one gene acts on the other.

ATG7 changes the state of BCR [PMID 22898604]; CASP3 [PMID 20593179, 23912912, 30025493]; CHEK1 [PMID 24823293]; FLT3 [PMID 32284743]; MAP1LC3B [PMID 17881280, 20593179, 34238121]; PARP1 [PMID 24823293, 30025493]; PTK2 [PMID 22343715]; SQSTM1 [PMID 22927544].
ATG7 controls expression of CASP1 [PMID 34238121]; CCN1 [PMID 34405320]; DDIT3 [PMID 20593179]; HMOX1 [PMID 32525701]; HSPA5 [PMID 20593179]; IL1B [PMID 34238121]; MAP1LC3B [PMID 30025493]; NLRP3 [PMID 34238121]; PPARG [PMID 30208301]; SQSTM1; SREBF1 [PMID 30208301]; ULK1 [PMID 27629431].
ATG7 has its expression controlled by AHR [PMID 31676321]; CEBPA [PMID 29078374]; EIF2S1 [PMID 30266318]; HSF1 [PMID 30309986]; INS [PMID 28628672]; MIR34A [PMID 28302704]; NDUFA1 [PMID 29078374]; NDUFA2 [PMID 29078374]; NFE2L2 [PMID 37257343]; NUPR1 [PMID 31319114]; TFEB [PMID 29307831]; TNF [PMID 31676321]; TSC2 [PMID 31676321].
ATG7 is affected by (+)-Tetrandrine [PMID 25266202]; 1-nitropyrene [PMID 29078374]; 2,2',4,4'-Tetrabromodiphenyl ether [PMID 31675489]; 2,4,6-tribromophenol [PMID 31675489]; 2,4-dibromophenyl 2,4,6-tribromophenyl ether [PMID 31675489]; 3-isobutyl-1-methyl-7H-xanthine [PMID 28628672]; 3-methyladenine [PMID 22902833, 29078374, 37329965]; 4,4'-sulfonyldiphenol [PMID 28628672]; 4-hydroxynon-2-enal [PMID 35550146]; Alpinetin [PMID 31676321]; Arsenic [PMID 25304211]; Arsenic Trioxide [PMID 29307831, 32284743, 32781346, 33462182]; Bisphenol B [PMID 34186270]; CH-223191 [PMID 31676321]; Fusaric acid [PMID 30582969]; Galactose [PMID 28302704]; N(alpha)-methyl-L-tryptophan [PMID 31054353]; N-acetyl-L-cysteine [PMID 29247770, 29307831, 30205151, 31319114, 33462182]; N-benzyloxycarbonyl-L-leucyl-L-leucyl-L-leucinal [PMID 27629431]; N-methylnicotinate [PMID 30208301]; Nonidet P-40 [PMID 26552463]; acrolein [PMID 30205151]; aflatoxin B1 [PMID 22100608, 30157460]; all-trans-retinoic acid [PMID 30309986, 33167477]; alpha-amanitin.
ATG7 is affected by amiodarone [PMID 23912912]; amsacrine [PMID 37451322]; apigenin [PMID 29247770]; arsenite(3-) [PMID 34929507]; atazanavir sulfate [PMID 32152650]; benzo[a]pyrene [PMID 19770486, 20064835, 20106945, 21632981, 26238291]; bisphenol A [PMID 26746108, 33493725, 34281243, 37257343]; bisphenol F [PMID 34186270]; buprofezin [PMID 36287832]; cadmium atom [PMID 31319114, 34252479]; cadmium dichloride [PMID 33127495]; cadmium sulfide [PMID 27866839]; camptothecin [PMID 30266318]; cantharidin [PMID 35398186]; chenodeoxycholic acid [PMID 32152650]; cisplatin [PMID 19561079, 28408137]; cyclosporin A [PMID 32152650, 34681664]; cypermethrin [PMID 27704156]; decabromodiphenyl ether [PMID 31675489]; deoxycholic acid [PMID 32152650]; dexamethasone [PMID 28628672]; dorsomorphin [PMID 31900833]; doxorubicin [PMID 29803840, 31226464]; erlotinib hydrochloride [PMID 21655094]; ethanol [PMID 24095927, 24492484].
ATG7 is affected by ethylene glycol bis(2-aminoethyl)tetraacetic acid [PMID 30266318]; fingolimod hydrochloride [PMID 25939952]; gefitinib [PMID 21655094]; geraniol [PMID 30141137]; glutathione [PMID 29247770]; glycochenodeoxycholic acid [PMID 32152650]; glycocholic acid [PMID 32152650]; glycodeoxycholic acid [PMID 32152650]; hexadecanoic acid [PMID 30208301]; hydrogen peroxide [PMID 23726866]; hydroquinone [PMID 35302183]; indometacin [PMID 28628672]; ivermectin [PMID 32959892]; nefazodone [PMID 32152650]; nickel atom [PMID 23195993, 23638002]; oligopeptide [PMID 24875536]; ozone [PMID 27206323, 35430440]; paraquat [PMID 27220436]; perfluorooctanoic acid [PMID 37806615]; platycodin D [PMID 26078792]; promethazine [PMID 31682805]; pyrroloquinoline quinone [PMID 31226464]; quercetin [PMID 25293876]; quercitrin [PMID 25193878]; rotenone [PMID 25682864, 30141137].
ATG7 is affected by rottlerin [PMID 22902833]; sirolimus [PMID 31676321]; sodium arsenite [PMID 30309986]; taurine [PMID 29078374]; temozolomide [PMID 31758290]; thymoquinone [PMID 31298468]; triclosan [PMID 34681664]; vorinostat [PMID 20543569].
ATG7 is in a complex with NFE2L2.